Candidate Homo sapiens genes, from OCR of the figure and alias matching: PGC, VASP, GSK3B

Caption: Summary figure.
Paper: Effects of cGMP/Akt/GSK-3β signaling pathway on atrial natriuretic peptide secretion in rabbits with rapid atrial pacing. Shuxia Cao, et al. Front Physiol. 2022;13:861981. PMC9437264, F12
Pathway figure: CGMP/Akt/GSK-3B signaling pathway on atrial natriuretic peptide secretion in rabbits with rapid atrial pacing
